# 16alpha-hydroxysteroid:NADP+ 16-oxidoreductase
KEGG reaction R03227

## Equation
16alpha-Hydroxysteroid + NADP+ <=> 16-Oxosteroid + NADPH + H+

## Compounds
NADPH (C00005, C21H30N7O17P3)
NADP+ (C00006, C21H29N7O17P3)
H+ (C00080, H)
16alpha-Hydroxysteroid (C01090, C19H32O2)
16-Oxosteroid (C01986, C19H30O2)

## Substrate-product pairs
NADPH / NADP+ (RC00001)
16alpha-Hydroxysteroid / 16-Oxosteroid (RC00144)

## Enzymes
16alpha-hydroxysteroid dehydrogenase (EC 1.1.1.147)

## Comment
general reaction
NAD+ (see R03226)

## Cross-references
RHEA: 19860
